A lipid-related gene of Mus musculus (LIPID MAPS Proteome Database).

Function: Catalyzes the transfer of phosphatidylcholine between membranes. Binds a single lipid molecule.
Similarity: Contains 1 START domain. {ECO:0000255 PROSITE- ProRule:PRU00197}.
Subcellular Location: Cytoplasm {ECO:0000269 PubMed:10500206}.
Subunit: Interacts with ACOT13/THEM2. {ECO:0000269 PubMed:17704541}.
Tissue Specificity: Abundant in liver of pups but levels in liver decrease 10-fold about 2 weeks after birth. In adult, highly expressed in epididymis, testis, kidney and bone-marrow derived mast cells. {ECO:0000269 PubMed:10500206}.
GO function: phosphatidylcholine binding (ISS); phosphatidylcholine transporter activity (ISS)
GO process: cholesterol metabolic process (IMP); phospholipid transport (ISS)
GO component: cytoplasm (IEA)
Domains: START-like domain; START_lipid-bd_dom

Name of this entry: Pctp, phosphatidylcholine transfer protein (Mus musculus).